TEX12: pathway-derived functional interactions
Reactome functional interaction network. Organism: Homo sapiens.

- TEX12 is functionally linked, without direction, to [same complex, shared input] DIDO1, FKBP6, HSPA2, RAD21, REC8, SMC1A, SMC1B, SMC3, STAG1, STAG2, STAG3, SYCE1, SYCE2, SYCE3, SYCP1, SYCP2, SYCP3, UBE2I.